# Ganglioside GalNAc-GM1(d18:1(4E))

SwissLipids class SLM:000758496.
Synonyms: N-acetyl-beta-D-galactosaminyl-(1->4)-beta-D-galactosyl-(1->3)-N-acetyl-beta-D-galactosaminyl-(1->4)-[N-acetyl-alpha-neuraminosyl-(2->3)]-beta-D-galactosyl-(1->4)-beta-D-glucosyl-(1<->1')-ceramide(d18:1(4E))(1-)
Parent class: N-acetyl-beta-D-galactosaminyl-(1->4)-beta-D-galactosyl-(1->3)-N-acetyl-beta-D-galactosaminyl-(1->4)-[N-acetyl-alpha-neuraminosyl-(2->3)]-beta-D-galactosyl-(1->4)-beta-D-glucosyl-(11')-ceramide(1-)
Formula: C64H108N4O36R
SMILES: [C@@]1(O[C@H]2[C@H]([C@H](O[C@H]([C@@H]2O)O[C@@H]3[C@H](O[C@@H](OC[C@@H]([C@@H](/C=C/CCCCCCCCCCCCC)O)NC(=O)*)[C@@H]([C@H]3O)O)CO)CO)O[C@H]4[C@@H]([C@H]([C@@H](O)[C@H](O4)CO)O[C@@H]5O[C@@H]([C@@H]([C@@H]([C@H]5O)O)O[C@H]6[C@@H]([C@H]([C@@H](O)[C@H](O6)CO)O)NC(C)=O)CO)NC(C)=O)(O[C@]([C@H](NC(=O)C)[C@H](C1)O)([C@@H]([C@H](O)CO)O)[H])C([O-])=O
ChEBI: CHEBI:141806
Lipid structures in the class: 85